1,4-dihydroxy-2-naphthoate biosynthesis in Mycobacteroides abscessus (strain ATCC 19977 / DSM 44196 / CCUG 20993 / CIP 104536 / JCM 13569 / NCTC 13031 / TMC 1543 / L948) (Mycobacterium abscessus)

Class: Quinol/quinone metabolism

Sub-pathway: 1,4-dihydroxy-2-naphthoate from chorismate
Step 2 of 7: 2-succinyl-5-enolpyruvyl-6-hydroxy-3-cyclohexene-1-carboxylate synthase, gene menD (MAB_3933c), UniProt B1MHC6, EC 2.2.1.9
  isochorismate + 2-oxoglutarate + H(+) = 5-enolpyruvoyl-6-hydroxy-2-succinyl-cyclohex-3-ene-1-carboxylate + CO2 [RHEA:25593]
  Cofactors: Mg(2+), Mn(2+), thiamine diphosphate
  Function: Catalyzes the thiamine diphosphate-dependent decarboxylation of 2-oxoglutarate and the subsequent addition of the resulting succinic semialdehyde-thiamine pyrophosphate anion to isochorismate to yield 2-succinyl-5-enolpyruvyl-6-hydroxy-3-cyclohexene-1-carboxylate (SEPHCHC).
  Evidence for the pathway: by sequence model
